MNXR186994: aspyridone A synthetase

Reaction: 2 S-adenosyl-L-homocysteine (MNXM1102167) + 4 NAD(P) (MNXM137) + 3 CO2 (MNXM13) + a 4,6-dimethyl-3-oxooctanoyl-[acp] (MNXM147809) + 4 CoA (MNXM727276) + 2 H2O (WATER) = acetyl-CoA (MNXM1104266) + 3 malonyl-CoA (MNXM1106093) + 2 S-adenosyl-L-methionine (MNXM1363767) + 4 NAD(P)H (MNXM162231) + ACP (MNXM740696)
Not balanced or not checked.
Compounds:
- S-adenosyl-L-homocysteine (MNXM1102167; chebi:57856), C14H20N6O5S, charge 0, SMILES NC1=NC=NC2=C1N=CN2[C@@H]1O[C@H](CSCC[C@H]([NH3+])C(=O)[O-])[C@@H](O)[C@H]1O
- NAD(P) (MNXM137; metacycM:NAD-P-OR-NOP), C21H25N7O14P2*, charge -1, SMILES [*]O[C@@H]1[C@H](O)[C@@H](COP(=O)([O-])OP(=O)([O-])OC[C@H]2O[C@@H]([N+]3=CC=CC(C(N)=O)=C3)[C@H](O)[C@@H]2O)O[C@H]1N1C=NC2=C(N)N=CN=C21
- CO2 (MNXM13; chebi:16526), CO2, charge 0, SMILES O=C=O
- a 4,6-dimethyl-3-oxooctanoyl-[acp] (MNXM147809; metacycM:CPD-17151), C24H41N3O10PS*2, charge -1, SMILES [*]N[C@@H](COP(=O)([O-])OCC(C)(C)[C@@H](O)C(=O)NCCC(=O)NCCSC(=O)CC(=O)C(C)CC(C)CC)C([*])=O
- CoA (MNXM727276; chebi:57287), C21H32N7O16P3S, charge -4, SMILES CC(C)(COP(=O)([O-])OP(=O)([O-])OC[C@H]1O[C@@H](N2C=NC3=C2N=CN=C3N)[C@H](O)[C@@H]1OP(=O)([O-])[O-])[C@@H](O)C(=O)NCCC(=O)NCCS
- H2O (WATER; mnx:WATER), H2O, charge 0, SMILES [H]O[H]
- acetyl-CoA (MNXM1104266; chebi:57288), C23H34N7O17P3S, charge -4, SMILES CC(=O)SCCNC(=O)CCNC(=O)[C@H](O)C(C)(C)COP(=O)([O-])OP(=O)([O-])OC[C@H]1O[C@@H](N2C=NC3=C2N=CN=C3N)[C@H](O)[C@@H]1OP(=O)([O-])[O-]
- malonyl-CoA (MNXM1106093; chebi:57384), C24H33N7O19P3S, charge -5, SMILES CC(C)(COP(=O)([O-])OP(=O)([O-])OC[C@H]1O[C@@H](N2C=NC3=C2N=CN=C3N)[C@H](O)[C@@H]1OP(=O)([O-])[O-])[C@@H](O)C(=O)NCCC(=O)NCCSC(=O)CC(=O)[O-]
- S-adenosyl-L-methionine (MNXM1363767; chebi:59789), C15H23N6O5S, charge 1, SMILES C[S+](CC[C@H]([NH3+])C(=O)[O-])C[C@H]1O[C@@H](N2C=NC3=C2N=CN=C3N)[C@H](O)[C@@H]1O
- NAD(P)H (MNXM162231; metacycM:NADH-P-OR-NOP), C21H26N7O14P2*, charge -2, SMILES [*]O[C@@H]1[C@H](O)[C@@H](COP(=O)([O-])OP(=O)([O-])OC[C@H]2O[C@@H](N3C=CCC(C(N)=O)=C3)[C@H](O)[C@@H]2O)O[C@H]1N1C=NC2=C1N=CN=C2N
- ACP (MNXM740696; seedM:cpd11493)

The same reaction in each source database:
- ModelSEED rxn46653 (aspyridone A synthetase): 2 S-Adenosyl-L-methionine + Acetyl-CoA + 5 H+ + 3 Malonyl-CoA + ACP + 4 NADH-P-OR-NOP = 2 H2O + 4 CoA + 3 CO2 + 2 S-Adenosyl-homocysteine + 4 NAD-P-OR-NOP + CPD-17151
